Class: enzyme

Ligands:
- BI-2536 (inhibitor, inhibition; pIC50 8.5; human; PMID 17291758)
- onvansertib (inhibitor, inhibition; pIC50 5.0; human; PMID 21470862)
- rucaparib metabolite M324 (inhibitor, inhibition; pIC50 6.2; human; PMID 38335967)

Target: polo like kinase 2
Family: Polo-like kinase (PLK) family
Genes: human PLK2; mouse Plk2; rat Plk2